Kinetic measurements of one enzymatic reaction
Canis familiaris: trans-1,2-dihydrobenzene-1,2-diol dehydrogenase (EC 1.3.1.20), DHDH (Q9TV68). Source: Purification and characterization of dimeric dihydrodiol dehydrogenase from dog liver (PMID 7852295).
  - reverse direction; tissue liver; rate law Michaelis-Menten; pH 7.5, 25 °C; Vmax 1.917e-05 mol s^-1 g^-1, Km(L-Lactaldehyde) 0.00067 M, concentration(NADPH) 0.0001 M, Vmax/Km(L-Lactaldehyde) 0.02833 l g^-1 s^-1
Homo sapiens: aldehyde reductase (EC 1.1.1.21), AKR1B1 (P15121). Source: Reduction of trioses by NADPH-dependent aldo-keto reductases. Aldose reductase, methylglyoxal, and diabetic complications (PMID 1537826).
  - reverse direction; tissue placenta; rate law Michaelis-Menten; pH 7, 25 °C; concentration(NADPH) 0.0001 M, kcat 1.6 s^-1, kcat/Km(L-Lactaldehyde) 8.5e+04 M^-1 s^-1, Km(L-Lactaldehyde) 1.9e-05 M
Sus scrofa: lactaldehyde reductase (NADPH) (EC 1.1.1.55). Source: The enzymatic conversion of lactaldehyde to propanediol (PMID 13830319).
  - reverse direction; tissue kidney; rate law Michaelis-Menten; pH 7.4, 25 °C; Km(L-Lactaldehyde) 0.0019 M, concentration(NADPH) 0.0001 M, concentration(L-Lactaldehyde) 0 to 0.0333 M

Reaction: NADP+ + 1,2-Propanediol <-> H+ + NADPH + L-Lactaldehyde (SABIO-RK)